Card9 (MGI:MGI:2685628)
Organism: Mus musculus
Type: Gene Ontology causal activity model

Annotated activities:
- Card9 acts causally upstream of or within positive regulation of tumor necrosis factor production [mutant phenotype: PMID 17187069]
- Card9 acts causally upstream of or within response to muramyl dipeptide (occurs in peritoneal macrophage) [mutant phenotype: PMID 17187069]
- Card9 acts causally upstream of or within positive regulation of stress-activated MAPK cascade [mutant phenotype, sequence orthology: PMID 17187069]
- Card9 acts causally upstream of or within positive regulation of interleukin-6 production [mutant phenotype: PMID 17187069]
- Card9 acts causally upstream of or within positive regulation of innate immune response [mutant phenotype: PMID 17187069]
- Card9 acts causally upstream of or within response to fungus [mutant phenotype: PMID 16862125]
- Card9 acts causally upstream of or within response to peptidoglycan [mutant phenotype: PMID 17187069]
- Card9 acts causally upstream of or within response to exogenous dsRNA (occurs in peritoneal macrophage) [mutant phenotype: PMID 17187069]
- Card9 acts causally upstream of or within not obsolete positive regulation of NF-kappaB transcription factor activity (occurs in monoblast) [mutant phenotype: PMID 17187069]
- Card9 acts causally upstream of or within regulation of tumor necrosis factor production [mutant phenotype: PMID 16862125]
- Card9 acts causally upstream of or within regulation of interleukin-6 production [mutant phenotype: PMID 16862125]
- Card9 acts causally upstream of or within regulation of interleukin-2 production [mutant phenotype: PMID 16862125]
- Card9 acts causally upstream of or within not obsolete positive regulation of NF-kappaB transcription factor activity (occurs in peritoneal macrophage) [mutant phenotype: PMID 17187069]
- Card9 acts causally upstream of or within positive regulation of JNK cascade [mutant phenotype, sequence orthology: PMID 17187069]
- Card9 acts causally upstream of or within defense response to virus [mutant phenotype: PMID 17187069]
- Card9 acts causally upstream of or within defense response to Gram-positive bacterium [mutant phenotype: PMID 17187069]
- Card9 acts causally upstream of or within response to xenobiotic stimulus (occurs in peritoneal macrophage) [mutant phenotype: PMID 17187069]
- Card9 has protein binding; input Nod2 [physical interaction: PMID 17187069]